DGCR8 multiprotein complex
Homo sapiens, CORUM

Functions: nucleus; RNA processing
Cell line: HeLa cells, HEK293 cells
Purification: anti tag coimmunoprecipitation; fluorescence microscopy
Reference: PMID 17765891

Subunits (11):
- DDX17 (DEAD-box helicase 17): Probable ATP-dependent RNA helicase DDX17
- DDX5 (DEAD-box helicase 5): Probable ATP-dependent RNA helicase DDX5
- DGCR8 (DGCR8 microprocessor complex subunit): Microprocessor complex subunit DGCR8
- DHX9 (DExH-box helicase 9): ATP-dependent RNA helicase A
- FUS (FUS DNA/RNA binding protein): RNA-binding protein FUS
- HNRNPH1 (heterogeneous nuclear ribonucleoprotein H1): Heterogeneous nuclear ribonucleoprotein H
- HNRNPR (heterogeneous nuclear ribonucleoprotein R): Heterogeneous nuclear ribonucleoprotein R
- HNRNPU (heterogeneous nuclear ribonucleoprotein U): Heterogeneous nuclear ribonucleoprotein U
- HSPA5 (heat shock protein family A (Hsp70) member 5): Endoplasmic reticulum chaperone BiP
- ILF3 (interleukin enhancer binding factor 3): Interleukin enhancer-binding factor 3
- NUCLEOLIN (nucleolin multifunctional protein): Nucleolin
